3q26 CNG activates PKCι-driven oncogenic signaling pathways in LUSC
Recurrent Copy Number Gains Drive Protein Kinase Cι Expression and Oncogenic Signaling in Human Cancers. Yi Liu, et al. Adv Biol Regul. ;78:100754-100754. PMC9036418, F1

Summary of 3q26 CNG-driven PKCι-ECT2 and PKCι-SOX2 oncogenic signaling pathways and corresponding pathway signatures in LUSC.

Text mining of the figure suggests these Homo sapiens genes: ECT2, RAC1, PAK1, SOX2
